# Chrna10
Organism: Mus musculus

Ligands in cell-cell communication lists:
Slurp1 (Secreted Ly-6/uPAR-related protein 1): listed by CellChatDB v2, LIANA mouse consensus; SLURP signalling; secreted signaling; KEGG: mmu04080
Acetylcholine: listed by MEBOCOST; metabolite receptor
Ach (made or released through Chat+Slc18a3): listed by NeuronChatDB; Neurotransmitter
Slurp2 (Secreted Ly-6/uPAR domain-containing protein 2): listed by CellChatDB v2; SLURP signalling; secreted signaling; KEGG: mmu04080